PMAIP1 (phorbol-12-myristate-13-acetate-induced protein 1)
Signalling relations curated in SPIKE. Organism: Homo sapiens.

- Member of: BH3 fam (family)
- Upstream: E2F1 activates (+) PMAIP1 by transcription regulation. Generated from Curie catalysis cre972 and reaction () [Calzone 2008, PMID 18319725]
- Upstream: MYC inhibits (-) PMAIP1 by transcription regulation [Ceballos 2005, PMID 15856024]
- Upstream: AR activates (+) PMAIP1 by transcription regulation [Massie 2007, PMID 17721441]
- Upstream: TRIM28 inhibits (-) PMAIP1 by transcription regulation [Li 2007, PMID 17942393]
- Upstream: TP53 activates (+) PMAIP1 by transcription regulation [Oda E 2000, PMID 10807576]
- Downstream: PMAIP1 inhibits (-) GMCL1 by physical interaction [Chen 2005, PMID 15694340]
- Downstream: PMAIP1 inhibits (-) MCL1 by physical interaction [Chen 2005, PMID 15694340] [Elgendy 2011, PMID 21353614]
- Downstream: PMAIP1 activates (+) BAX by physical interaction [Sun 2005, PMID 15705586]
- Downstream: PMAIP1 inhibits (-) BCL2A1 by physical interaction [Chen 2005, PMID 15694340]
- Downstream: PMAIP1 inhibits (-) BCL2 by physical interaction [Oda E 2000, PMID 10807576] [Jin 2005, PMID 15725726]
- Downstream: PMAIP1 inhibits (-) BCL2L1 by physical interaction [Oda E 2000, PMID 10807576] [Jin 2005, PMID 15725726]
- Interacts with: BCL2L1 (Y2H) [PMID 17145710]; IGKV2D-30 [PMID 15694340]; BCL2L2 (Y2H) [PMID 15694340, 17145710]; MCL1 (IP) [PMID 15901672]; ZBTB16 (IP) [PMID 16169070]; PPBP (IP) [PMID 16169070]